Relations between molecules in a Homo sapiens pathway from NCI Pathway Interaction Database.
These relations were computed from reaction records, so a cited paper may support only one of the underlying steps.

Ca ++ affects MAPK1, MAPK3 [PMID 1330321, 7898932, 7992057, 8223433, 8226933, 8248196 and 72 more].
GTP affects AKT1S1, DEPTOR, MLST8, RPTOR [PMID 11352916, 12820960, 12869586, 17277771, 17329361, 17386266 and 4 more]; BRAF [PMID 1386920, 7758431, 8073291, 8601312, 9560161, 10976102 and 27 more]; MAPK1, MAPK3 [PMID 1330321, 7898932, 7992057, 8223433, 8226933, 8248196 and 68 more]; MTOR [PMID 10843732, 11352916, 12820960, 12869586, 14653992, 17277771 and 8 more]; RAF1 [PMID 1386920, 1639773, 1708096, 1990291, 1996324, 7758431 and 48 more].
GDP affects AKT1S1, DEPTOR, MLST8, MTOR, RPTOR [PMID 18497260, 18604198].
sphingosine 1-phosphate affects MAPK1, MAPK3 [PMID 1330321, 7898932, 7992057, 8223433, 8226933, 8248196 and 71 more].
1,2-dihexadecanoyl-sn-glycerol-3-phosphate affects AKT1S1, DEPTOR, MAPKAP1, MLST8, MTOR, PRR5, RICTOR, RPTOR [PMID 11729323, 19114562].
AKT1 changes the state of MLST8, RPTOR [PMID 11352916, 12524439, 12820960, 12869586, 17277771, 17329361 and 5 more]; MTOR [PMID 1614535, 10499523, 10567225, 10843732, 10910062, 11352916 and 154 more]; TSC1 [PMID 12172553, 12820960, 17386266]; TSC2 [PMID 12150915, 12172553, 12271141, 12438239, 12582162, 12820960 and 71 more].
BRAF changes the state of MAP2K1 [PMID 1330321, 7565670, 7565795, 7706312, 7731720, 7731726 and 191 more]; MAP2K2 [PMID 7565670, 7565795, 7706312, 7731720, 7760801, 7760835 and 136 more]; MAPK1, MAPK3 [PMID 1330321, 3287375, 7898932, 7992057, 8223433, 8226933 and 107 more].
EIF4B changes the state of EIF4A1 [PMID 11418588].
MAP2K1 changes the state of MAPK1 [PMID 1330321, 1381507, 3287375, 7559390, 7651428, 7898932 and 983 more]; MAPK3 [PMID 1330321, 1381507, 1835084, 3287375, 7535768, 7559390 and 1109 more].
MAP2K2 changes the state of MAPK1 [PMID 1330321, 1381507, 3287375, 7559390, 7651428, 7898932 and 154 more]; MAPK3 [PMID 1330321, 1381507, 1835084, 3287375, 7535768, 7559390 and 1099 more].
Each of MAPK1, MAPK3 changes the state of TSC1 [PMID 15851026].
MLST8 changes the state of EIF4E [PMID 9204908, 9465032, 10364159, 10872469, 11297505, 12150926 and 6 more]; SREBF1 [PMID 18762023].
MTOR changes the state of AKT1 [PMID 8978681, 9228007, 9445477, 9690513, 9722592, 10377409 and 1279 more]; EIF4EBP1 [PMID 9204908, 9465032, 10364159, 10872469, 10942774, 11297505 and 218 more]; EIF4E [PMID 9204908, 9465032, 10364159, 10872469, 11297505, 12150926 and 6 more]; RPS6KB1 [PMID 1496022, 1614535, 7489717, 7528328, 7545671, 7760801 and 326 more]; SREBF1 [PMID 18762023].
PDPK1 changes the state of RPS6KB1 [PMID 7489717, 7545671, 8653792, 9218810, 9271440, 9427642 and 302 more].
PLD1 changes the state of AKT1S1, DEPTOR, MAPKAP1, MLST8, MTOR, PRR5, RICTOR, RPTOR [PMID 11729323, 12388770, 12890486, 16280360, 17353194, 19114562]; ARF6 [PMID 11062263, 12388770, 12890486, 16280360, 17077126, 17353194 and 3 more]; ASAP1 [PMID 9819391, 12388770, 12890486, 16280360, 17353194, 19114562]; PIP5K1A [PMID 7629060, 10589680, 10679324, 12388770, 12890486, 14565977 and 4 more]; PIP5K1C [PMID 12388770, 12847086, 12890486, 16280360, 17353194, 19114562].
PLD2 changes the state of AKT1S1, DEPTOR, MAPKAP1, MLST8, MTOR, PRR5, RICTOR, RPTOR [PMID 1384468, 11729323, 12388770, 12890486, 16280360, 17353194 and 1 more]; ARF6 [PMID 1384468, 11062263, 12388770, 12890486, 16280360, 17077126 and 4 more]; ASAP1 [PMID 1384468, 9819391, 12388770, 12890486, 16280360, 17353194 and 1 more]; MAPK1, MAPK3 [PMID 1330321, 7898932, 7992057, 8223433, 8226933, 8248196 and 69 more]; PIP5K1A [PMID 1384468, 7629060, 10589680, 10679324, 12388770, 12890486 and 5 more]; PIP5K1C [PMID 1384468, 12388770, 12847086, 12890486, 16280360, 17353194 and 1 more].
PRKCA changes the state of MAPK1, MAPK3 [PMID 1330321, 7898932, 7992057, 8223433, 8226933, 8248196 and 70 more].
RAF1 changes the state of MAP2K1 [PMID 1330321, 7565670, 7565795, 7706312, 7731720, 7731726 and 200 more]; MAP2K2 [PMID 7565670, 7565795, 7706312, 7731720, 7760801, 7760835 and 78 more]; MAPK1, MAPK3 [PMID 1330321, 3287375, 7898932, 7992057, 8223433, 8226933 and 103 more].
RHEB changes the state of AKT1S1 [PMID 11352916, 12151408, 12524439, 12820960, 12869586, 17277771 and 5 more]; MLST8, MTOR, RPTOR [PMID 11352916, 12820960, 12869586, 17277771, 17329361, 17386266 and 2 more].
RICTOR changes the state of AKT1 [PMID 9736715, 10570282, 10574698, 10949937, 11136732, 11313365 and 28 more]; PRKCA [PMID 15268862, 17141160, 18566587, 23000059].
RPS6KA1 changes the state of TSC1 [PMID 15342917].
RPS6KB1 changes the state of EIF4A1 [PMID 12482958, 17053147].
RPTOR changes the state of EIF4E [PMID 9204908, 9465032, 10364159, 10872469, 11297505, 12150926 and 6 more]; RPS6KB1 [PMID 1496022, 9271440, 9465032, 10567431, 11914378, 12604610 and 3 more]; SREBF1 [PMID 18762023].
Each of RRAGA, RRAGB, RRAGC, RRAGD changes the state of AKT1S1 [PMID 12151408, 12524439, 17517883, 18497260, 18604198]; DEPTOR, MLST8, MTOR, RPTOR [PMID 18497260, 18604198].
Each of TSC1, TSC2 changes the state of MAPKAP1, PRR5, RICTOR [PMID 18411301, 19446321]; MLST8, MTOR [PMID 12820960, 12869586, 12906785, 18411301, 18439900, 19446321 and 2 more]; RHEB [PMID 12820960, 12869586, 12906785, 14651849, 18439900, 21383122 and 1 more].
YWHAB changes the state of MAPK1, MAPK3 [PMID 1330321, 3287375, 7898932, 7992057, 8223433, 8226933 and 102 more].
AKT1 controls phosphorylation of AKT1S1 [PMID 11352916, 12524439, 12820960, 12869586, 14973226, 17130464 and 87 more]; DEPTOR [PMID 11352916, 12820960, 12869586, 17277771, 17329361, 17386266 and 2 more]; TSC2 [PMID 12150915, 12172553, 12271141, 12438239, 12582162, 12820960 and 71 more].
Each of ARF6, IRS1, PLD2, PRKCA, SFN, YWHAB, YWHAE, YWHAG, YWHAH, YWHAQ, YWHAZ controls phosphorylation of MAPK1, MAPK3 [PMID 1330321, 7898932, 7992057, 8223433, 8226933, 8248196 and 68 more].
BRAF controls phosphorylation of MAP2K1 [PMID 1330321, 7706312, 7731720, 7731726, 7760835, 7898932 and 151 more]; MAP2K2 [PMID 7706312, 7731720, 7760835, 7898932, 8223433, 8607979 and 93 more]; MAPK1, MAPK3 [PMID 1330321, 7898932, 7992057, 8223433, 8226933, 8248196 and 68 more].
CCNE1 controls phosphorylation of RRN3 [PMID 15004009].
CDK2 controls phosphorylation of RRN3 [PMID 12124936, 15004009, 18669648, 18691976, 19276368, 19664994 and 18 more].
EEF2K controls phosphorylation of EEF2 [PMID 11500364, 12171600, 14709557, 15024086, 16083285, 16858730 and 53 more].
MAP2K1 controls phosphorylation of MAPK1 [PMID 1330321, 1381507, 7559390, 7651428, 7898932, 7992057 and 938 more]; MAPK3 [PMID 1330321, 1381507, 1835084, 7535768, 7559390, 7651428 and 1060 more].
MAP2K2 controls phosphorylation of MAPK1 [PMID 1330321, 1381507, 7559390, 7651428, 7898932, 7992057 and 110 more]; MAPK3 [PMID 1330321, 1381507, 1835084, 7535768, 7559390, 7651428 and 1059 more].
MAPK1 controls phosphorylation of RPS6KA1 [PMID 8387505, 9430688, 11335727, 11532940, 11544482, 12832467 and 27 more]; TSC2 [PMID 15647351, 15851026, 17671177, 20008839, 21983960, 23186163 and 6 more].
MAPK3 controls phosphorylation of RPS6KA1 [PMID 8387505, 9430688, 11335727, 11532940, 11544482, 11583116 and 81 more]; TSC2 [PMID 15647351, 15851026, 17671177, 20008839, 21983960, 23186163 and 6 more].
MAPKAP1 controls phosphorylation of AKT1 [PMID 10570282, 11136732, 12167717, 12682230, 12750173, 15262962 and 17 more]; PRKCA [PMID 15268862, 17141160, 18566587]; SGK1 [PMID 18925875, 20338997].
MLST8 controls phosphorylation of AKT1 [PMID 10570282, 11136732, 12167717, 12682230, 12750173, 15262962 and 17 more]; CLIP1 [PMID 12231510]; EIF4EBP1 [PMID 9204908, 9465032, 10364159, 10872469, 11297505, 12150926 and 6 more]; IRS1 [PMID 11287630, 15249583, 15306821, 17709744, 18952604]; PRKCA [PMID 15268862, 17141160, 18566587]; RPS6KB1 [PMID 1496022, 9271440, 9465032, 10567431, 11914378, 12604610 and 2 more]; RRN3 [PMID 15004009]; SGK1 [PMID 18925875, 20338997].
MTOR controls phosphorylation of AKT1 [PMID 8978681, 9228007, 9445477, 9690513, 9722592, 10377409 and 1277 more]; CLIP1 [PMID 12231510]; EIF4EBP1 [PMID 9204908, 9465032, 10364159, 10872469, 10942774, 11297505 and 218 more]; IRS1 [PMID 11287630, 12765939, 14769130, 15249583, 15306821, 15576463 and 34 more]; PRKCA [PMID 15268862, 17141160, 18566587]; RPS6KB1 [PMID 1496022, 1614535, 7489717, 7528328, 7545671, 7760801 and 318 more]; RRN3 [PMID 15004009]; SGK1 [PMID 9764820, 10191262, 11096081, 11832334, 11956329, 12023960 and 18 more].
PDPK1 controls phosphorylation of RPS6KB1 [PMID 7489717, 7545671, 9218810, 9271440, 9427642, 9445476 and 297 more]; SGK1 [PMID 9764820, 10191262, 10357815, 11096081, 11500365, 11956329 and 9 more].
PRR5 controls phosphorylation of AKT1 [PMID 12167717, 15268862, 15314020, 15467718, 15718470, 16919458 and 10 more]; PRKCA [PMID 15268862, 17141160, 18566587]; SGK1 [PMID 18925875, 20338997].
RAF1 controls phosphorylation of MAP2K1 [PMID 1330321, 7706312, 7731720, 7731726, 7760835, 7898932 and 163 more]; MAP2K2 [PMID 7706312, 7731720, 7760835, 7898932, 8223433, 8607979 and 39 more]; MAPK1, MAPK3 [PMID 1330321, 7898932, 7992057, 8223433, 8226933, 8248196 and 70 more].
RHEB controls phosphorylation of AKT1S1, DEPTOR [PMID 11352916, 12820960, 12869586, 17277771, 17329361, 17386266 and 2 more].
RICTOR controls phosphorylation of AKT1 [PMID 9736715, 10570282, 10574698, 10949937, 11136732, 11313365 and 27 more]; PRKCA [PMID 15268862, 17141160, 18566587]; SGK1 [PMID 18925875, 20338997].
RPS6KA1 controls phosphorylation of TSC2 [PMID 15342917, 15647351, 15963462, 19690332, 20068231, 20736484 and 10 more].
RPS6KB1 controls phosphorylation of EEF2K [PMID 11500364, 12171600, 14709557, 15024086, 15809305, 16858730 and 10 more]; EIF4B [PMID 15071500, 15314020, 16083285, 16286006, 16674116, 16763566 and 36 more]; IRS1 [PMID 9312143, 11287630, 12006582, 12409308, 12765939, 14556646 and 79 more]; PDCD4 [PMID 12482958, 16357133, 16964243, 17053147, 17081983, 17287340 and 47 more].
RPTOR controls phosphorylation of CLIP1 [PMID 12231510]; EIF4EBP1 [PMID 9204908, 9465032, 10364159, 10872469, 11297505, 12150926 and 6 more]; IRS1 [PMID 11287630, 15249583, 15306821, 17709744, 18952604]; RPS6KB1 [PMID 1496022, 9271440, 9465032, 10567431, 11914378, 12604610 and 2 more]; RRN3 [PMID 15004009].
Each of TSC1, TSC2 controls phosphorylation of DEPTOR [PMID 18411301, 19446321].
Each of CCNE1, CDK2, MLST8, MTOR, RPTOR controls transport of RRN3 [PMID 15004009].
Each of RRAGA, RRAGB, RRAGC, RRAGD controls transport of AKT1S1, DEPTOR, MLST8, MTOR, RPTOR [PMID 18497260, 18604198].
Each of MLST8, MTOR, RPTOR controls expression of CYCS, PPARGC1A [PMID 18046414].
PPARGC1A controls expression of CYCS [PMID 18046414].
YY1 controls expression of CYCS [PMID 18046414]; PPARGC1A [PMID 18046414, 35445903].
Lecithin is consumed under control of PLD1 [PMID 1637333, 2123453, 7876145, 9797479, 9837959, 12388770 and 7 more]; PLD2 [PMID 1384468, 1637333, 2123453, 7876145, 9797479, 9837959 and 8 more].
Phosphatidylcholine is consumed under control of PLD1, PLD2 [PMID 1637333, 2123453, 7876145, 9797479, 9837959, 12388770 and 7 more].
Lecithin is used to produce 1,2-dihexadecanoyl-sn-glycerol-3-phosphate, choline [PMID 1384468, 1637333, 2123453, 7876145, 9797479, 9837959 and 8 more].
Phosphatidylcholine is used to produce 1,2-dihexadecanoyl-sn-glycerol-3-phosphate, choline [PMID 1637333, 2123453, 7876145, 9797479, 9837959, 12388770 and 7 more].
PLD1 controls production of choline [PMID 1637333, 2123453, 7876145, 8530346, 9140189, 9582313 and 17 more]; 1,2-dihexadecanoyl-sn-glycerol-3-phosphate [PMID 1637333, 2123453, 7876145, 9797479, 9837959, 12388770 and 7 more].
PLD2 controls production of choline [PMID 1384468, 1637333, 2123453, 7876145, 8530346, 9140189 and 17 more]; 1,2-dihexadecanoyl-sn-glycerol-3-phosphate [PMID 1384468, 1637333, 2123453, 7876145, 9797479, 9837959 and 8 more].
Found in complexes with one another: AKT1S1, DEPTOR, MLST8, MTOR, PML, RPTOR [PMID 12150925, 12150926, 12718876, 14681455, 15268862, 15467718 and 17 more].
Found in complexes with one another: ATG13, MLST8, MTOR, RB1CC1, RPTOR, ULK1 [PMID 14681455, 19211835, 19597335, 20056399, 21258367, 21795849 and 4 more].
Found in complexes with one another: DEPTOR, MAPKAP1, MLST8, MTOR, PRR5, RICTOR [PMID 14681455, 15268862, 15467718, 15718470, 17043309, 17461779 and 4 more].
Found in complexes with one another: AKT1S1, DEPTOR, MLST8, MTOR, RPTOR, SFN.
Found in complexes with one another: ATG13, MLST8, MTOR, RB1CC1, RPTOR, ULK2 [PMID 26921696].
Found in complexes with one another: AKT1S1, DEPTOR, MLST8, MTOR, RPTOR, YWHAB.
Found in complexes with one another: AKT1S1, DEPTOR, MLST8, MTOR, RPTOR, YWHAE.
Found in complexes with one another: AKT1S1, DEPTOR, MLST8, MTOR, RPTOR, YWHAG.
Found in complexes with one another: AKT1S1, DEPTOR, MLST8, MTOR, RPTOR, YWHAH.
Found in complexes with one another: AKT1S1, DEPTOR, MLST8, MTOR, RPTOR, YWHAQ.
Found in complexes with one another: AKT1S1, DEPTOR, MLST8, MTOR, RPTOR, YWHAZ.
Found in complexes with one another: MLST8, MTOR, PPARGC1A, RPTOR, YY1.
Found in complexes with one another: IKBKB, TSC1, TSC2 [PMID 14651849, 14681455, 15780592, 15972957, 22795129, 24529379 and 2 more].
Found in complexes with one another: SFN, TSC1, TSC2.
Found in complexes with one another: TSC1, TSC2, YWHAB.
Found in complexes with one another: TSC1, TSC2, YWHAE.
Found in complexes with one another: TSC1, TSC2, YWHAG.
Found in complexes with one another: TSC1, TSC2, YWHAH.
Found in complexes with one another: TSC1, TSC2, YWHAQ.
Found in complexes with one another: TSC1, TSC2, YWHAZ.
Found in complexes with one another: DDIT4, SFN.
Found in complexes with one another: DDIT4, YWHAB.
Found in complexes with one another: DDIT4, YWHAE.
Found in complexes with one another: DDIT4, YWHAG.
Found in complexes with one another: DDIT4, YWHAH.
Found in complexes with one another: DDIT4, YWHAQ.
Found in complexes with one another: DDIT4, YWHAZ.
Found in complexes with one another: RRAGA, RRAGC [PMID 14681455, 23723238, 31601764, 36097072].
Found in complexes with one another: RRAGA, RRAGD [PMID 14681455, 23723238, 31601764, 36097072].
Found in complexes with one another: RRAGB, RRAGC [PMID 14681455, 23723238, 31601764, 36097072].
Found in complexes with one another: RRAGB, RRAGD [PMID 14681455, 23723238, 31601764, 36097072].
Found in complexes with one another: BNIP3, RHEB.
Found in complexes with one another: CCNE1, CDK2 [PMID 8560263, 14681455, 15838514, 17409098].
Found in complexes with one another: EIF4A1, PDCD4.
Found in complexes with one another: EIF4E, EIF4EBP1 [PMID 17097148].
Found in complexes with one another: POLDIP3, RPS6KB1.

Genes (65): AKT1, AKT1S1, ARF6, ASAP1, ATG13, BNIP3, BRAF, CCNE1, CDK2, CLIP1, CYCS, DDIT4, DEPTOR, EEF2, EEF2K, EIF4A1, EIF4B, EIF4E, EIF4EBP1, IKBKB, IRS1, MAP2K1, MAP2K2, MAPK1, MAPK3, MAPKAP1, MLST8, MTOR, PDCD4, PDPK1, PIP5K1A, PIP5K1C, PLD1, PLD2, PML, POLDIP3, PPARGC1A, PRKCA, PRR5, RAF1, RB1CC1, RHEB, RICTOR, RPS6KA1, RPS6KB1, RPTOR, RRAGA, RRAGB, RRAGC, RRAGD, RRN3, SFN, SGK1, SREBF1, TSC1, TSC2, ULK1, ULK2, YWHAB, YWHAE, YWHAG, YWHAH, YWHAQ, YWHAZ, YY1
Small molecules (8): 1,2-dihexadecanoyl-sn-glycerol-3-phosphate; Ca ++; GDP; GTP; Lecithin; Phosphatidylcholine; choline; sphingosine 1-phosphate

Pathway: mTOR signaling pathway